MNXR175719: REDUCEDFE-S-RXN.c

Reaction: a reduced iron-sulfur protein = iron-sulfur protein + 2 e(-)
Not balanced or not checked.

The same reaction in each source database:
- ModelSEED rxn20771 (REDUCEDFE-S-RXN.c): 2 e- + FeS-Proteins = FeS-Proteins-Reduced
